Regulon: ylbH regulon
Organism: Bacillus amyloliquefaciens FZB42
Source: RegPrecise 3
Regulator type: RNA regulatory element
Size: 2 genes in 1 operons
Method: comparative genomics reconstruction; positions are relative to the first gene's start codon
Regulator family: RF00516
Regulog: ylbH - Bacillales

Regulated operons:
Operon ylbH-coaD
  Element: TAAAAAAATCCCCGC... at -302 (score 123.2)
  ylbH (RBAM_014870): Ribosomal RNA small subunit methyltransferase D (EC 2.1.1.-)
  coaD (RBAM_014880): Phosphopantetheine adenylyltransferase (EC 2.7.7.3)
